Data on one enzyme class from the literature (BRENDA) (part 1 of 2)

Natural substrates and products:
- ALDH superfamily represents a group of enzymes that catalyze the oxidation of endogenous and exogenous aldehydes to the corresponding carboxylic acids; Oryza sativa [Gao 2009]
- the malonate-semialdehyde dehydrogenase is selective towards malonate semialdehyde and generates acetyl-CoA in an NAD-dependent and CoA-dependent reaction, although a slower CoA-independent reaction generating acetate is also observed; Pseudomonas sp., Pseudomonas sp. AAC [Wilding 2017]
- 2-methyl-3-oxopropanoate + CoA + H2O + NAD+ -> propanoyl-CoA + HCO3- + NADH; Saccharolobus solfataricus, Saccharolobus solfataricus P2, Oceanimonas doudoroffii, Oceanimonas doudoroffii ATCC 27123 [Esser 2013, Do 2016]
- 2-methyl-3-oxopropanoate + CoA + H2O + NAD+ -> propanoyl-CoA + HCO3- + NADH + H+; Pyricularia oryzae, Pyricularia oryzae FGSC 8958, Pyricularia oryzae ATCC MYA-4617 [Norvienyeku 2017]
- 2-methyl-3-oxopropanoate + CoA + NAD+ -> propanoyl-CoA + CO2 + NADH; Bacillus subtilis, Oryza sativa [Dubourg 2004, Oguchi 2004]
- 2-methyl-3-oxopropanoate + CoA + NAD+ => propanoyl-CoA + CO2 + NADH; Rattus norvegicus, Pseudomonas aeruginosa, Pseudomonas aeruginosa PAO [Goodwin 1989, Hatter 1988, Bannerjee 1970, Sokatch 1968]
- malonate semialdehyde + CoA + NAD+ => acetyl-CoA + CO2 + NADH; Rattus norvegicus [Goodwin 1989]
- methylmalonate-semialdehyde + CoA + NAD+ -> propionyl-CoA + NADH + H+ + HCO3-; Pseudomonas aeruginosa [Su 2010]

Substrates and products:
- no activity detected in the presence of NADP+ as cosubstrate, no activity with D,L-glyceraldehyde, D,L-glyceraldehyde-3-phosphate and D,L-glycolaldehyde - neither with NAD+ nor with NADP+ as cosubstrate; Saccharolobus solfataricus, Saccharolobus solfataricus P2 [Esser 2013]
- no activity is observed for the substrates D,L-glyceraldehyde, D,L-glyceraldehyde 3-phosphate and D,L-glycolaldehyde neither with NAD+ nor with NADP+ as cosubstrate; Saccharolobus solfataricus, Saccharolobus solfataricus P2 [Esser 2013]
- 2-methyl-3-oxopropanoate + CoA + NAD+ -> propanoyl-CoA + CO2 + NADH; Bacillus subtilis [Stines-Chaumeil 2006]
- 2-methyl-3-oxopropanoate + CoA + NAD+ => propanoyl-CoA + CO2 + NADH; Rattus norvegicus, Oryza sativa [Kedishvili 2000, Oguchi 2004]
- 2-methyl-3-oxopropanoate + CoA + NAD+ => propanoyl-CoA + CO2 + NADH (both stereoisomers are oxidized); Rattus norvegicus [Goodwin 1989]
- 2-methyl-3-oxopropanoate + CoA + NAD+ => propanoyl-CoA + CO2 + NADH (other acyl acceptor: 2-mercaptoethanol); Pseudomonas aeruginosa, Pseudomonas aeruginosa PAO [Hatter 1988, Bannerjee 1970, Sokatch 1968]
- 2-methylbutyraldehyde + CoA + NAD+ -> ? (low activity); Rattus norvegicus [Goodwin 1989]
- acetaldehyde + CoA + NAD+ -> ? (low activity); Rattus norvegicus [Goodwin 1989]
- butyraldehyde + CoA + NAD+ -> ? (low activity); Rattus norvegicus [Goodwin 1989]
- isobutyraldehyde + CoA + NAD+ -> ? (low activity); Rattus norvegicus [Goodwin 1989]
- malonate semialdehyde + CoA + H2O + NAD+ -> acetyl-CoA + CO2 + NADH; Saccharolobus solfataricus, Saccharolobus solfataricus P2 [Esser 2013]
- malonate semialdehyde + CoA + NAD+ -> acetyl-CoA + CO2 + NADH; Rattus norvegicus, Bacillus subtilis, Saccharolobus solfataricus, Saccharolobus solfataricus P2 [Kedishvili 2000, Stines-Chaumeil 2006, Esser 2013]
- malondialdehyde + CoA + NAD+ -> ? (low activity); Rattus norvegicus [Goodwin 1989]
- methylmalonate semialdehyde + CoA + H2O + NAD+ -> propanoyl-CoA + HCO3- + NADH; Saccharolobus solfataricus, Bacillus subtilis, Homo sapiens [Esser 2013, Talfournier 2011, Sass 2012]
- methylmalonate semialdehyde + CoA + H2O + NAD+ -> propanoyl-CoA + HCO3- + NADH (weaker stabilization of the adenine ring triggers early NADH release in MSDH-catalyzed reaction); Bacillus subtilis [Bchini 2012]
- p-nitrophenyl acetate + CoA + NAD+ => p-nitrophenol + acetyl-CoA + NADH; Rattus norvegicus [Kedishvili 2000]
- propanal + 2-mercaptoethanol + NAD+ => ? + NADH; Pseudomonas aeruginosa, Pseudomonas aeruginosa PAO [Hatter 1988, Bannerjee 1970, Sokatch 1968]
- propanal + CoA + NAD+ => propanoyl-CoA + NADH; Pseudomonas aeruginosa [Bannerjee 1970, Sokatch 1968]
- propanal + NAD+ -> ? + NADH; Rattus norvegicus [Goodwin 1989]
- propionaldehyde + CoA + H2O + NAD+ -> ? (no physiological substrate); Saccharolobus solfataricus [Esser 2013]
- propionaldehyde + CoA + NAD+ -> ? + NADH (highest activity, no physiological substrate for MSDH, it only forms the same thiopropionyl enzyme intermediate as methylmalonate semialdehyde and malonate semialdehyde); Saccharolobus solfataricus [Esser 2013]
- propionaldehyde + CoA + NAD+ -> propanoyl-CoA + NADH; Bacillus subtilis [Talfournier 2011]
- succinate semialdehyde + CoA + NAD+ -> ? (very low activity); Rattus norvegicus [Goodwin 1989]

Cofactors:
- CoA; Rattus norvegicus, Homo sapiens, Pseudomonas aeruginosa, Streptomyces coelicolor [Goodwin 1989, Hatter 1988, Bannerjee 1970, Sokatch 1968, Harris 1993, Zhang 1996, Kedishvili 2000]
- CoA (enzyme is strictly CoA-dependent); Saccharolobus solfataricus [Esser 2013]
- NAD+; Rattus norvegicus, Homo sapiens, Pseudomonas aeruginosa, Streptomyces coelicolor, Bacillus subtilis, Oryza sativa, Oceanimonas doudoroffii, Pyricularia oryzae [Goodwin 1989, Hatter 1988, Bannerjee 1970, Sokatch 1968, Harris 1993, Zhang 1996, Kedishvili 2000, Stines-Chaumeil 2006, Gao 2009, Su 2010, Do 2016, Norvienyeku 2017]
- NAD+ (cosubstrate); Saccharolobus solfataricus [Esser 2013]
- NAD+ (no activity in the presence of NADP+ as cosubstrate); Saccharolobus solfataricus [Esser 2013]
- NAD+ (the central beta-sheet of five strands surrounded by alpha-helices in the first domain forming the cofactor-binding site, including residues 39-248, minus the extension of residues 119-136); Pseudomonas sp. [Wilding 2017]
- NADP+; Oryza sativa [Gao 2009]

Inhibitors (-):
- acetaldehyde (about 10% inhibition at 3 mM); Pyricularia oryzae [Norvienyeku 2017]
- DTT (about 40% inhibition at 2 mM); Pyricularia oryzae [Norvienyeku 2017]
- ethanol (complete inhibition at 3% v/v); Pyricularia oryzae [Norvienyeku 2017]
- H2O2 (about 40% inhibition at 3 mM); Pyricularia oryzae [Norvienyeku 2017]
- malonate (about 25% inhibition at 1 mM); Pyricularia oryzae [Norvienyeku 2017]
- NaCl (about 40% inhibition at 0.7 mM); Pyricularia oryzae [Norvienyeku 2017]
- NADH (competitive with NAD+); Rattus norvegicus [Goodwin 1989]
- pyridoxine (complete inhibition at 0.1 mg/ml); Pyricularia oryzae [Norvienyeku 2017]
- SDS (about 50% inhibition at 0.01%); Pyricularia oryzae [Norvienyeku 2017]

Ki:
- 0.0031 mM for NADH; Rattus norvegicus [Goodwin 1989]

KM:
- Km-value of CoA for R301L mutant enzyme under steady-state conditions with propionaldehyde is above 1 mM at pH 8.2 and 30°C; Bacillus subtilis [Talfournier 2011]
- 0.0025 mM for 2-Methyl-3-oxopropanoate; Rattus norvegicus [Kedishvili 2000]
- 0.0045 mM for malonate semialdehyde; Rattus norvegicus [Goodwin 1989, Kedishvili 2000]
- 0.0053 mM for 2-Methyl-3-oxopropanoate; Rattus norvegicus [Goodwin 1989]
- 0.006 mM for methylmalonate semialdehyde (R124L mutant enzyme, steady-state conditions, pH 8.2 and 30°C); Bacillus subtilis [Talfournier 2011]
- 0.019 mM for 2-Methyl-3-oxopropanoate; Pseudomonas aeruginosa [Bannerjee 1970]
- 0.021 mM for CoA; Pseudomonas aeruginosa [Hatter 1988]
- 0.021 mM for methylmalonate semialdehyde (V229G/H226P/G225 insertion, pH 8.2 and 30°C); Bacillus subtilis [Bchini 2012]
- 0.022 mM for CoA; Pseudomonas aeruginosa [Bannerjee 1970]
- 0.022 mM for methylmalonate semialdehyde (G225 insertion, pH 8.2 and 30°C); Bacillus subtilis [Bchini 2012]
- 0.023 mM for methylmalonate semialdehyde (R301L mutant enzyme, steady-state conditions, pH 8.2 and 30°C); Bacillus subtilis [Talfournier 2011]
- 0.024 mM for 2-Methyl-3-oxopropanoate; Pseudomonas aeruginosa [Hatter 1988]
- 0.027 mM for methylmalonate semialdehyde (V229G/G225 insertion, pH 8.2 and 30°C); Bacillus subtilis [Bchini 2012]
- 0.028 mM for methylmalonate semialdehyde (V229G/H226P, pH 8.2 and 30°C); Bacillus subtilis [Bchini 2012]
- 0.03 mM for CoA; Rattus norvegicus [Goodwin 1989]
- 0.033 mM for NAD+ (wild type MSDH, steady-state conditions with propionaldehyde, pH 8.2 and 30°C); Bacillus subtilis [Talfournier 2011]
- 0.038 mM for NAD+ (R124L mutant enzyme, steady-state conditions with propionaldehyde, pH 8.2 and 30°C); Bacillus subtilis [Talfournier 2011]
- 0.054 mM for methylmalonate semialdehyde (V229G, pH 8.2 and 30°C); Bacillus subtilis [Bchini 2012]
- 0.06 mM for 2-Methyl-3-oxopropanoate (50 mM KP04 pH 8.2, 30°C, 0.5 mM 2-methyl-3-oxopropanoate, 12 mM NAD+, 0.5 mM CoA); Bacillus subtilis [Stines-Chaumeil 2006]
- 0.06 mM for methylmalonate semialdehyde (wild type MSDH, pH 8.2 and 30°C); Bacillus subtilis [Bchini 2012]
- 0.06 mM for methylmalonate semialdehyde (wild type MSDH, steady-state conditions, pH 8.2 and 30°C); Bacillus subtilis [Talfournier 2011]
- 0.06 mM for NAD+ (R124L mutant enzyme, steady-state conditions with methylmalonate semialdehyde, pH 8.2 and 30°C); Bacillus subtilis [Talfournier 2011]
- 0.063 mM for CoA (V229G/G225 insertion, pH 8.2 and 30°C); Bacillus subtilis [Bchini 2012]
- 0.082 mM for NAD+; Pseudomonas aeruginosa [Bannerjee 1970]
- 0.085 mM for CoA (wild type MSDH, steady-state conditions with propionaldehyde, pH 8.2 and 30°C); Bacillus subtilis [Talfournier 2011]
- 0.096 mM for CoA (V229G/H226P/G225 insertion, pH 8.2 and 30°C); Bacillus subtilis [Bchini 2012]
- 0.119 mM for CoA (V229G/H226P, pH 8.2 and 30°C); Bacillus subtilis [Bchini 2012]
- 0.12 mM for CoA (50 mM potassium phosphate pH 8.2, 30°C, 0.5 mM 2-methyl-3-oxopropanoate, 12 mM NAD+, 0.5 mM CoA); Bacillus subtilis [Stines-Chaumeil 2006]
- 0.12 mM for CoA (wild type MSDH, pH 8.2 and 30°C); Bacillus subtilis [Bchini 2012]
- 0.12 mM for CoA (wild type MSDH, steady-state conditions with methylmalonate semialdehyde, pH 8.2 and 30°C); Bacillus subtilis [Talfournier 2011]
- 0.12 mM for NAD+ (R301L mutant enzyme, steady-state conditions with methylmalonate semialdehyde, pH 8.2 and 30°C); Bacillus subtilis [Talfournier 2011]
- 0.15 mM for NAD+; Rattus norvegicus [Goodwin 1989]
- 0.15 mM for NAD+ (V229G/G225 insertion, pH 8.2 and 30°C); Bacillus subtilis [Bchini 2012]
- 0.151 mM for CoA (G225 insertion, pH 8.2 and 30°C); Bacillus subtilis [Bchini 2012]
- 0.215 mM for methylmalonate semialdehyde (V229G/Y252L/V253I/G225 insertion, pH 8.2 and 30°C); Bacillus subtilis [Bchini 2012]
- 0.234 mM for CoA (V229G, pH 8.2 and 30°C); Bacillus subtilis [Bchini 2012]
- 0.33 mM for CoA (R124L mutant enzyme, steady-state conditions with propionaldehyde, pH 8.2 and 30°C); Bacillus subtilis [Talfournier 2011]
- 0.497 mM for CoA (V229G/Y252L/V253I/G225 insertion, pH 8.2 and 30°C); Bacillus subtilis [Bchini 2012]
- 0.54 mM for 2-mercaptoethanol; Pseudomonas aeruginosa [Bannerjee 1970]
- 0.57 mM for CoA (R124L mutant enzyme, steady-state conditions with methylmalonate semialdehyde, pH 8.2 and 30°C); Bacillus subtilis [Talfournier 2011]
- 0.57 mM for NAD+ (V229G, pH 8.2 and 30°C); Bacillus subtilis [Bchini 2012]
- 0.62 mM for CoA (R301L mutant enzyme, steady-state conditions with methylmalonate semialdehyde, pH 8.2 and 30°C); Bacillus subtilis [Talfournier 2011]
- 0.66 mM for NAD+ (V229G/H226P, pH 8.2 and 30°C); Bacillus subtilis [Bchini 2012]
- 0.69 mM for NAD+ (G225 insertion, pH 8.2 and 30°C); Bacillus subtilis [Bchini 2012]
- 0.77 mM for NAD+ (V229G/H226P/G225 insertion, pH 8.2 and 30°C); Bacillus subtilis [Bchini 2012]
- 2.3 mM for NAD+ (50 mM potassium phosphate pH 8.2, 30°C, 0.5 mM 2-methyl-3-oxopropanoate, 12 mM NAD+, 0.5 mM CoA); Bacillus subtilis [Stines-Chaumeil 2006]
- 2.3 mM for NAD+ (wild type MSDH, pH 8.2 and 30°C); Bacillus subtilis [Bchini 2012]
- 2.3 mM for NAD+ (wild type MSDH, steady-state conditions with methylmalonate semialdehyde, pH 8.2 and 30°C); Bacillus subtilis [Talfournier 2011]
- 44 mM for 2-mercaptoethanol; Pseudomonas aeruginosa [Hatter 1988]
- 6.1 mM for propanal; Pseudomonas aeruginosa [Bannerjee 1970]
- 6.4 mM for propanal; Pseudomonas aeruginosa [Hatter 1988]
- 9.3 mM for propionaldehyde (R124L mutant enzyme, steady-state conditions, pH 8.2 and 30°C); Bacillus subtilis [Talfournier 2011]
- 9.44 mM for NAD+ (V229G/Y252L/V253I/G225 insertion, pH 8.2 and 30°C); Bacillus subtilis [Bchini 2012]
- 9.8 mM for propionaldehyde (wild type MSDH, steady-state conditions, pH 8.2 and 30°C); Bacillus subtilis [Talfournier 2011]

kcat:
- Kcat-value of CoA for R301L mutant enzyme under steady-state conditions with propionaldehyde is above 3 1/sec at pH 8.2 and 30°C; Bacillus subtilis [Talfournier 2011]
- 0.003 s-1 for 2-Methyl-3-oxopropanoate (pH 8.2, 30°C); Saccharolobus solfataricus [Esser 2013]
- 0.003 s-1 for methylmalonate semialdehyde (30°C, pH 8.2); Saccharolobus solfataricus [Esser 2013]
- 0.02 s-1 for malonate semialdehyde (30°C, pH 8.2); Saccharolobus solfataricus [Esser 2013]
- 0.02 s-1 for malonate semialdehyde (pH 8.2, 30°C); Saccharolobus solfataricus [Esser 2013]
- 0.02 s-1 for NAD+ (V229G/H226P/G225 insertion, pH 8.2 and 30°C); Bacillus subtilis [Bchini 2012]
- 0.02 s-1 for NAD+ (V229G/Y252L/V253I/G225 insertion, pH 8.2 and 30°C); Bacillus subtilis [Bchini 2012]
- 0.03 s-1 for propionaldehyde (30°C, pH 8.2); Saccharolobus solfataricus [Esser 2013]
- 0.03 s-1 for propionaldehyde (pH 8.2, 30°C); Saccharolobus solfataricus [Esser 2013]
- 0.06 s-1 for NAD+ (R124L mutant enzyme, steady-state conditions with methylmalonate semialdehyde, pH 8.2 and 30°C); Bacillus subtilis [Talfournier 2011]
- 0.09 s-1 for NAD+ (V229G/H226P, pH 8.2 and 30°C); Bacillus subtilis [Bchini 2012]
- 0.14 s-1 for NAD+ (R301L mutant enzyme, steady-state conditions with methylmalonate semialdehyde, pH 8.2 and 30°C); Bacillus subtilis [Talfournier 2011]
- 0.21 s-1 for NAD+ (V229G/G225 insertion, pH 8.2 and 30°C); Bacillus subtilis [Bchini 2012]
- 0.39 s-1 for NAD+ (G225 insertion, pH 8.2 and 30°C); Bacillus subtilis [Bchini 2012]
- 0.78 s-1 for NAD+ (V229G, pH 8.2 and 30°C); Bacillus subtilis [Bchini 2012]
- 1.1 s-1 for 2-Methyl-3-oxopropanoate (50 mM potassium phosphate pH 8.2, 30°C, 0.5 mM 2-methyl-3-oxopropanoate, 12 mM NAD+, 0.5 mM CoA); Bacillus subtilis [Stines-Chaumeil 2006]
- 12.6 s-1 for CoA (wild type MSDH, steady-state conditions with propionaldehyde, pH 8.2 and 30°C); Bacillus subtilis [Talfournier 2011]
- 2.2 s-1 for NAD+ (wild type MSDH, pH 8.2 and 30°C); Bacillus subtilis [Bchini 2012]
- 2.2 s-1 for NAD+ (wild type MSDH, steady-state conditions with methylmalonate semialdehyde, pH 8.2 and 30°C); Bacillus subtilis [Talfournier 2011]
- 2.8 s-1 for CoA (R124L mutant enzyme, steady-state conditions with propionaldehyde, pH 8.2 and 30°C); Bacillus subtilis [Talfournier 2011]

kcat/KM:
- 150 mM-1 s-1 for CoA (wild type MSDH, steady-state conditions with propionaldehyde, pH 8.2 and 30°C); Bacillus subtilis [Talfournier 2011]
- 3 mM-1 s-1 for CoA (R301L mutant enzyme, steady-state conditions with propionaldehyde, pH 8.2 and 30°C); Bacillus subtilis [Talfournier 2011]
- 8.5 mM-1 s-1 for CoA (R124L mutant enzyme, steady-state conditions with propionaldehyde, pH 8.2 and 30°C); Bacillus subtilis [Talfournier 2011]

Specific activity:
- 1.83 µmol/min/mg; Rattus norvegicus [Goodwin 1989]
- 5 µmol/min/mg; Pseudomonas aeruginosa [Bannerjee 1970]

Function:
- identification of key residues important for substrate recognition and tetrahedral intermediate stabilization. Two basic residues (Arg103 and Arg279) and six hydrophobic residues (Phe150, Met153, Val154, Trp157, Met281, and Phe449) are important for tetrahedral intermediate binding. The backbone amide of Cys280 and the side chain amine of Asn149 function as the oxyanion hole during the enzymatic reaction; Oceanimonas doudoroffii [Do 2016]
- evolution (evolutionary lineage history of Msdh across kingdoms, MSDH belongs to the aldehyde dehydrogenase (ALDH) superfamily of genes which are highly conserved and widely distributed in almost all organisms across kingdoms. In vivo expression pattern of Magnaporthe oryzae specific ALDH genes during host-pathogen interaction, overview); Pyricularia oryzae [Norvienyeku 2017]
- evolution (the enzyme is a member of the aldehyde dehydrogenase superfamily); Oceanimonas doudoroffii [Do 2016]
- malfunction (MSDH malfunction can be a reason for 3-hydroxyisobutyric aciduria, which is a disorder of valine metabolism); Homo sapiens [Sass 2012]
- malfunction (MoMSDH deletion adversely affected the development of conidiophore and, as a result, conidiophore population as well as the number of conidia per conidiophore produced by the DELTAMomsdh deletion mutants are significantly reduced); Pyricularia oryzae [Norvienyeku 2017]
- metabolism (MSDH enzyme is part of the catabolism pathway of L-valine); Homo sapiens [Sass 2012]
- metabolism (contribution of the numerous ALDH genes to the fungal pathogenesis, 16 ALDH genes in Magnaporthe oryzae are idetified involved in infection and pathogenesis); Pyricularia oryzae [Norvienyeku 2017]
- metabolism (for MSDH, a major function in the degradation of branched chain amino acids is proposed which is supported by the high sequence homology with characterized MSDHs from bacteria); Saccharolobus solfataricus [Esser 2013]
- physiological function (enzyme MoMsdh exerts minimal influence on the development of vegetative hyphae, but is involved in the regulation of conidiogenesis and conidiophoregenesis in Magnaporthe oryzae. Conidiation constitutes a pivotal developmental stage in fungal life-cycle and represents one of the most durable organs that promote fungal survival and facilitate their efficient dissemination. MoMsdh is involved in the regulating conditions necessary for promoting asexual reproductive development in Magnaporthe oryzae. MoMsdh is essential for pathogenicity of the organism. MoMsdh crucially regulates intracellular level of small branched-chain amino acids and appressoria mediating signalling molecules. MoMsdh specifically controls the localization of Spitzenkoerper in the conidium to ensure polarized speciation of germ tube. MoMsdh enhances membrane integrity by detoxifying alcohol and pyridoxine derived reactive osmolytes); Pyricularia oryzae [Norvienyeku 2017]
- physiological function (the enzyme is involved in the decarboxylation of methylmalonate-semialdehyde (MMSA) downstream of the dimethylsulfoniopropionate (DMSP) cleavage pathway); Oceanimonas doudoroffii [Do 2016]

Expression:
- up-regulated (during infection, e.g. of susceptible rice cv. CO39 and seedlings of the barley cv. Golden Promise, two ALDH genes (MoMSDH and MoDEL) are exclusively upregulated at 48-hpi with MoMSDH showing about 5.8fold increase in expression pattern during the growth of the rice blast fungus in host tissue. The remaining eight Magnaporthe oryzae ALDH genes show low and unaltered expression pattern at all stages of infection); Pyricularia oryzae [Norvienyeku 2017]

Localisation:
- mitochondrial matrix; Oryza sativa [Tanaka 2005]
- mitochondrion; Oryza sativa [Gao 2009]
- mitochondrion (mitochondrial targeting sequence); Rattus norvegicus [Harris 1993, Kedishvili 2000]

Source tissue:
- cell culture; Bacillus subtilis, Streptomyces virginiae [Stines-Chaumeil 2006, Li 2006]
- conidium; Pyricularia oryzae [Norvienyeku 2017]
- leaf; Oryza sativa [Gao 2009]
- leaf (mRNA expression); Oryza sativa [Tanaka 2005]
- leaf (sheats); Oryza sativa [Oguchi 2004]
- liver; Rattus norvegicus [Goodwin 1989, Harris 1993]
- mycelium; Pyricularia oryzae [Norvienyeku 2017]
- root (MMSDH expression is induced in auxin-stimulated and zinc-stimulated root formation); Oryza sativa [Oguchi 2004]
- root (enhanced mRNA expression after exposure to gibberellin); Oryza sativa [Tanaka 2005]

Post-translational modification:
- phosphoprotein; Pseudomonas aeruginosa [Su 2010]
- side-chain modification (acylation of active site cysteine residue Cys-285 by long-chain fatty acyl-CoA esters inactivates the enzyme); Rattus norvegicus [Kedishvili 2000]

Variants:
- DELTAMomsdh mutant, constructed by DNA targeted replacement of MoMSDH, produces only few restricted lesion on host tissues, MoMSDH deletion accounts for the drastic reduction in lesion size by rendering the DELTAMomsdh mutants incapable of mobilizing the necessary energy required to effectively colonize host tissues. DELTAMomsdh deletion mutants exhibit higher intracellular level of amino acids Val, Leu, Ile, and of pyridoxine; Pyricularia oryzae [Norvienyeku 2017]
- further mutant enzyme created by single insertion of glycine at position 225 resulting in significant decrease of the rate constant associated with the dissociation of NADH fromthe NADH/thioacylenzyme complex; Bacillus subtilis [Bchini 2012]
- C285A (expressed in Escherichia coli, no activity); Rattus norvegicus [Kedishvili 2000]
- C49A/C176A/C305A/C369A/C403A (kinetic parameters similar to the wild-type enzmye); Bacillus subtilis [Stines-Chaumeil 2006]
- N251E (expressed in Escherichia coli, no activity); Rattus norvegicus [Kedishvili 2000]
- N427L (substitution dramatically alters the catalytic properties of the enzyme, acylation becomes rate-limiting with a decrease of the associated rate constant by at least 10000fold relative to the wild-type MSDH); Bacillus subtilis [Bchini 2012]
- P62S (missense mutation in a highly conserved amino acid of MSDH, patient has severe developmental delay associated with development of marked post-natal microcephaly, at 7 years static moderate learning difficulties and borderline microcephaly); Homo sapiens [Sass 2012]
- R124L (results obtained under pre-steady conditions show that both Arg residues participate not only in methylmalonate semialdehyde binding via stabilizing interactions between the guanidinium groups and the carboxylate but also in the formation of an efficient MSDH-NAD+-methylmalonate semialdehyde ternary complex); Bacillus subtilis [Talfournier 2011]
- R301L (results obtained under pre-steady conditions show that both Arg residues participate not only in methylmalonate semialdehyde binding via stabilizing interactions between the guanidinium groups and the carboxylate but also in the formation of an efficient MSDH-NAD+-methylmalonate semialdehyde ternary complex); Bacillus subtilis [Talfournier 2011]
- S262Y (missense mutation in a highly conserved amino acid of MSDH, patient developed a febrile illness and died from a hepatoencephalopathy at 2 years of age); Homo sapiens [Sass 2012]
- V229G (significant decrease of the rate constant associated with the dissociation of NADH from the NADH-thioacylenzyme complex); Bacillus subtilis [Bchini 2012]
- V229G (together with insertion of glycine at position 225, significant decrease of the rate constant associated with the dissociation of NADH from the NADH/thioacylenzyme complex); Bacillus subtilis [Bchini 2012]
- V229G/H226P (rate-limiting step changes to acylation instead of deacylation); Bacillus subtilis [Bchini 2012]
- V229G/H226P (together with insertion of glycine at position 225, rate-limiting step changes to acylation instead of deacylation); Bacillus subtilis [Bchini 2012]
- V229G/Y252L/V253I (together with insertion of glycine at position 225, rate-limiting step changes to acylation instead of deacylation); Bacillus subtilis [Bchini 2012]
- W177F (NAD-binding followed by fluorescence quenching of methylmalonate semialdehyde dehydrogenase. Only W468 is responsible for time-dependent additional quenching); Bacillus subtilis [Stines-Chaumeil 2006]
- W28F (NAD-binding followed by fluorescence quenching of methylmalonate semialdehyde dehydrogenase. Only W468 is responsible for time-dependent additional quenching); Bacillus subtilis [Stines-Chaumeil 2006]
- W397F (NAD-binding followed by fluorescence quenching of methylmalonate semialdehyde dehydrogenase. Only W468 is responsible for time-dependent additional quenching); Bacillus subtilis [Stines-Chaumeil 2006]
- W468F (NAD-binding followed by fluorescence quenching of methylmalonate semialdehyde dehydrogenase. Only W468 is responsible for time-dependent additional quenching); Bacillus subtilis [Stines-Chaumeil 2006]
- W76F (NAD-binding followed by fluorescence quenching of methylmalonate semialdehyde dehydrogenase. Only W468 is responsible for time-dependent additional quenching); Bacillus subtilis [Stines-Chaumeil 2006]

Subunits:
- MoMsdh domain architecture, overview; Pyricularia oryzae [Norvienyeku 2017]
- each subunit consists of three distinct domains: an NAD-binding domain, a catalytic domain, and an oligomerization domain. Identification of key residues important for substrate recognition and tetrahedral intermediate stabilization. Two basic residues (Arg103 and Arg279) and six hydrophobic residues (Phe150, Met153, Val154, Trp157, Met281, and Phe449) are important for tetrahedral intermediate binding. The backbone amide of Cys280 and the side chain amine of Asn149 function as the oxyanion hole during the enzymatic reaction; Oceanimonas doudoroffii [Do 2016]
- x * 53700, 2D-PAGE; Oryza sativa [Oguchi 2004]
- dimer (2 * 58000, SDS-PAGE); Pseudomonas aeruginosa [Bannerjee 1970]
- dimer (2 * 69000, gel filtration in presence of SDS); Pseudomonas aeruginosa [Bannerjee 1970]
- homodimer (2 * 50000); Saccharolobus solfataricus [Esser 2013]
- homodimer (2 * 54000, SDS-PAGE, in solution); Oceanimonas doudoroffii [Do 2016]
- tetramer (4 * 55330, cDNA sequence); Rattus norvegicus [Kedishvili 2000]
- tetramer (4 * 58000, SDS-PAGE); Rattus norvegicus [Goodwin 1989]
- tetramer (dimer of dimers, monomer consists of three domains, the dinucleotide binding domain comprising the residues 3123 and 141251, the catalytic domain with residues 252270, and a small domain, with residues 124140 and 471486); Bacillus subtilis [Bchini 2012]
- tetramer (the monomeric structure is made up of two primary domains. Each has a central extended beta-sheet surrounded by alpha-helices, with a cleft between them which holds the cofactor. The second primary domain extends from residues 249 to 444 and has a central beta-sheet of seven strands surrounded by alpha-helices. This second beta-sheet is extended by the three beta-strands of the neighbouring dimer extension (residues 119-136 and 444-494) to make a beta-sheet of ten strands in the dimer structure. The finger extension (residues 119-136 and 444-480) forms a three-stranded beta-sheet extension which pulls the dimer structure together, but is also used as a hook to pull in a neighbouring dimer and form the basis of the hexameric structure); Pseudomonas sp. [Wilding 2017]

Enzyme: EC 1.2.1.27: methylmalonate-semialdehyde dehydrogenase (CoA-acylating).
Synonyms: Aldh6a1, methylmalonate semialdehyde dehydrogenase, methylmalonate semialdehyde dehydrogenase protein, methylmalonate-semialdehyde dehydrogenase, methylmalonic acid semialdehyde dehydrogenase, MMSADH, MMSDH, MSDH, OsALDH6, PA3570, SSO1218
BRENDA pathways: acetyl CoA biosynthesis; androgen and estrogen metabolism; propanol degradation; valine metabolism
KEGG pathways: Inositol phosphate metabolism; Microbial metabolism in diverse environments; Propanoate metabolism; Valine, leucine and isoleucine degradation; beta-Alanine metabolism
MetaCyc pathways: (S)-propane-1,2-diol degradation; 2,4-dinitrotoluene degradation; L-valine degradation I; acrylate degradation I; androstenedione degradation I (aerobic); beta-alanine degradation I; beta-alanine degradation II; myo-inositol degradation I; propanoyl-CoA degradation II
Protein:
- Rattus norvegicus, Homo sapiens, Pseudomonas aeruginosa, Streptomyces coelicolor, Bacillus subtilis, Streptomyces virginiae, Pseudomonas sp., Pseudomonas sp. AAC [Goodwin 1989, Hatter 1988, Bannerjee 1970, Sokatch 1968, Harris 1993, Zhang 1996, Kedishvili 2000, Dubourg 2004, Stines-Chaumeil 2006, Li 2006, Su 2010, Talfournier 2011, Wilding 2017]
- Japonica; Oryza sativa, Oryza sativa Japonica [Tanaka 2005]
- PAO; Pseudomonas aeruginosa, Pseudomonas aeruginosa PAO [Hatter 1988]
- ALDH6A1 (Q02252); Homo sapiens [Sass 2012]
- dddC (G5CZI2); Oceanimonas doudoroffii, Oceanimonas doudoroffii ATCC 27123 [Do 2016]
- iolA (P42412); Bacillus subtilis [Bchini 2012]
- MGG_01606 (G4MTY9) (cv. Guy11, Pyricularia oryzae); Pyricularia oryzae, Pyricularia oryzae ATCC MYA-4617, Pyricularia oryzae FGSC 8958 [Norvienyeku 2017]
- MMSDH1 (O49218) (L. cv. Nipponbare); Oryza sativa [Oguchi 2004]
- Os07g0188800 (Q6Z4E4); Oryza sativa [Gao 2009]
- SSO1218 (Q97YT9); Saccharolobus solfataricus, Saccharolobus solfataricus P2 [Esser 2013]

References:
[Goodwin 1989] Goodwin, G.W.; Rougraff, P.M.; Davis, E.J.; Harris, R.A. Purification and characterization of methylmalonate-semialdehyde dehydrogenase from rat liver. Identity to malonate-semialdehyde dehydrogenase (1989), J. Biol. Chem., 264, 14965-14971.
[Hatter 1988] Hatter, K.; Sokatch, J.R. Purification of methylmalonate-semialdehyde dehydrogenase from Pseudomonas aeruginosa PAO (1988), Methods Enzymol., 166, 389-393.
[Bannerjee 1970] Bannerjee, D.; Sanders, L.E.; Sokatch, J.R. Properties of purified methylmalonate semialdehyde dehydrogenase of Pseudomonas aeruginosa (1970), J. Biol. Chem., 245, 1828-1835.
[Sokatch 1968] Sokatch, J.R.; Sanders, L.E.; Marshall, V.P. Oxidation of methylmalonate semialdehyde to propionyl coenzyme A in Pseudomonas aeruginosa grown on valine (1968), J. Biol. Chem., 243, 2500-2506.
[Harris 1993] Harris, R.A.; Popov, K.M.; Kedishvili, N.Y.; Zhao, Y.; Shimomura, Y.; Robbins, B.; Crabb, D.W. Molecular cloning of the branched-chain.alpha-keto acid dehydrogenase kinase and the CoA-dependent methylmalonate semialdehyde dehydrogenase (1993), Adv. Enzyme Regul., 33, 255-265.
[Zhang 1996] Zhang, Y.X.; Tang, L.; Hutchinson, C.R. Cloning and characterization of a gene (msdA) encoding methylmalonic acid semialdehyde dehydrogenase from Streptomyces coelicolor (1996), J. Bacteriol., 178, 490-495.
[Kedishvili 2000] Kedishvili, N.Y.; Goodwin, G.W.; Popov, K.M.; Harris, R.A. Mammalian methylmalonate-semialdehyde dehydrogenase (2000), Methods Enzymol., 324, 207-218.
[Dubourg 2004] Dubourg, H.; Stines-Chaumeil, C.; Didierjean, C.; Talfournier, F.; Rahuel-Clermont, S.; Branlant, G.; Aubry, A. Expression, purification, crystallization and preliminary X-ray diffraction data of methylmalonate-semialdehyde dehydrogenase from Bacillus subtilis (2004), Acta Crystallogr. Sect. D, 60, 1435-1437.
[Oguchi 2004] Oguchi, K.; Tanaka, N.; Komatsu, S.; Akao, S. Methylmalonate-semialdehyde dehydrogenase is induced in auxin-stimulated and zinc-stimulated root formation in rice (2004), Plant Cell Rep., 22, 848-858.
[Stines-Chaumeil 2006] Stines-Chaumeil, C.; Talfournier, F.; Branlant, G. Mechanistic characterization of the MSDH (methylmalonate semialdehyde dehydrogenase) from Bacillus subtilis (2006), Biochem. J., 395, 107-115.
[Li 2006] Li, C.; Akopiants, K.; Reynolds, K.A. Identification and disruptional analysis of the Streptomyces cinnamonensis msdA gene, encoding methylmalonic acid semialdehyde dehydrogenase (2006), J. Ind. Microbiol. Biotechnol., 33, 75-83.
[Tanaka 2005] Tanaka, N.; Takahashi, H.; Kitano, H.; Matsuoka, M.; Akao, S.; Uchimiya, H.; Komatsu, S. Proteome approach to characterize the methylmalonate-semialdehyde dehydrogenase that is regulated by gibberellin (2005), J. Proteome Res., 4, 1575-1582.
[Gao 2009] Gao, C.; Han, B. Evolutionary and expression study of the aldehyde dehydrogenase (ALDH) gene superfamily in rice (Oryza sativa) (2009), Gene, 431, 86-94.
[Su 2010] Su, H.C.; Ramkissoon, K.; Doolittle, J.; Clark, M.; Khatun, J.; Secrest, A.; Wolfgang, M.C.; Giddings, M.C. The development of ciprofloxacin resistance in Pseudomonas aeruginosa involves multiple response stages and multiple proteins (2010), Antimicrob. Agents Chemother., 54, 4626-4635.
[Esser 2013] Esser, D.; Kouril, T.; Talfournier, F.; Polkowska, J.; Schrader, T.; Bräsen, C.; Siebers, B. Unraveling the function of paralogs of the aldehyde dehydrogenase super family from Sulfolobus solfataricus (2013), Extremophiles, 17, 205-216.
[Talfournier 2011] Talfournier, F.; Stines-Chaumeil, C.; Branlant, G. Methylmalonate-semialdehyde dehydrogenase from Bacillus subtilis: substrate specificity and coenzyme A binding (2011), J. Biol. Chem., 286, 21971-21981.
[Bchini 2012] Bchini, R.; Dubourg-Gerecke, H.; Rahuel-Clermont, S.; Aubry, A.; Branlant, G.; Didierjean, C.; Talfournier, F. Adenine binding mode is a key factor in triggering the early release of NADH in coenzyme A-dependent methylmalonate semialdehyde dehydrogenase (2012), J. Biol. Chem., 287, 31095-31103.
[Sass 2012] Sass, J.O.; Walter, M.; Shield, J.P.; Atherton, A.M.; Garg, U.; Scott, D.; Woods, C.G.; Smith, L.D. 3-Hydroxyisobutyrate aciduria and mutations in the ALDH6A1 gene coding for methylmalonate semialdehyde dehydrogenase (2012), J. Inherit. Metab. Dis., 35, 437-442.
[Wilding 2017] Wilding, M.; Scott, C.; Peat, T.S.; Newman, J. X-ray crystal structure of a malonate-semialdehyde dehydrogenase from Pseudomonas sp. strain AAC (2017), Acta Crystallogr. Sect. F, 73, 24-28 .
[Do 2016] Do, H.; Lee, C.W.; Lee, S.G.; Kang, H.; Park, C.M.; Kim, H.J.; Park, H.; Park, H.; Lee, J.H. Crystal structure and modeling of the tetrahedral intermediate state of methylmalonate-semialdehyde dehydrogenase (MMSDH) from Oceanimonas doudoroffii (2016), J. Microbiol., 54, 114-121 .
[Norvienyeku 2017] Norvienyeku, J.; Zhong, Z.; Lin, L.; Dang, X.; Chen, M.; Lin, X.; Zhang, H.; Anjago, W.M.; Lin, L.; Abdul, W.; Wang, Z. Methylmalonate-semialdehyde dehydrogenase mediated metabolite homeostasis essentially regulate conidiation, polarized germination and pathogenesis in Magnaporthe oryzae (2017), Environ. Microbiol., 19, 4256-4277 .